A lipid-related gene of Rattus norvegicus (LIPID MAPS Proteome Database).

EC Number: 3.1.-.-;
Similarity: Belongs to the glycerophosphoryl diester phosphodiesterase family
Similarity: Contains 1 GP-PDE domain
Subcellular Location: Membrane ; Multi-pass membrane protein .
GO function: glycerophosphodiester phosphodiesterase activity (IEA); metal ion binding (IEA)
GO process: glycerol metabolic process (IEA); lipid metabolic process (IEA)
GO component: integral component of membrane (IEA)
Domains: Glycerophosphoryl diester phosphodiesterase; PLC-like phosphodiesterase, TIM beta/alpha-barrel domain

Name of this entry: Gdpd1, glycerophosphodiester phosphodiesterase domain containing 1 (Rattus norvegicus).